Glycogen biosynthesis in Pseudomonas savastanoi pv. phaseolicola (strain 1448A / Race 6) (Pseudomonas syringae pv. phaseolicola (strain 1448A / Race 6))

Class: Glycan biosynthesis

Member: Glycogen synthase, gene glgA (PSPPH_2248), UniProt Q48JG9, EC 2.4.1.21
  [(1->4)-alpha-D-glucosyl](n) + ADP-alpha-D-glucose = [(1->4)-alpha-D-glucosyl](n+1) + ADP + H(+) [RHEA:18189]
  Evidence for the pathway: by sequence model
Member: 1,4-alpha-glucan branching enzyme GlgB, gene glgB (PSPPH_2648), UniProt Q48IE2, EC 2.4.1.18
  Transfers a segment of a (1->4)-alpha-D-glucan chain to a primary hydroxy group in a similar glucan chain.
  Function: Catalyzes the formation of the alpha-1,6-glucosidic linkages in glycogen by scission of a 1,4-alpha-linked oligosaccharide from growing alpha-1,4-glucan chains and the subsequent attachment of the oligosaccharide to the alpha-1,6 position.
  Evidence for the pathway: by sequence model
